Organism: Schizosaccharomyces pombe (strain 972 / ATCC 24843) (Fission yeast)

Sub-pathway: spermidine from putrescine
Step 1 of 1: Spermidine synthase, gene SPBC12C2.07c, UniProt Q09741, EC 2.5.1.16
  S-adenosyl 3-(methylsulfanyl)propylamine + putrescine = S-methyl-5'-thioadenosine + spermidine + H(+) [RHEA:12721]

Pathway: spermidine biosynthesis (amine and polyamine biosynthesis) in Schizosaccharomyces pombe (strain 972 / ATCC 24843) (Fission yeast).
